Reaction: UDP + quercetin 3-O-[beta-D-xylosyl-(1->2)-beta-D-glucoside] + H(+) = UDP-alpha-D-xylose + quercetin 3-O-beta-D-glucofuranoside
Mass and charge balanced.
Compounds:
- UDP (MNXM1102128; chebi:58223), C9H11N2O12P2, charge -3, SMILES O=C1C=CN([C@@H]2O[C@H](COP(=O)([O-])OP(=O)([O-])[O-])[C@@H](O)[C@H]2O)C(=O)N1
- quercetin 3-O-[beta-D-xylosyl-(1->2)-beta-D-glucoside] (MNXM12834; chebi:32081), C26H28O16, charge 0, SMILES O=C1C(O[C@@H]2O[C@H](CO)[C@@H](O)[C@H](O)[C@H]2O[C@@H]2OC[C@@H](O)[C@H](O)[C@H]2O)=C(C2=CC(O)=C(O)C=C2)OC2=CC(O)=CC(O)=C12
- H(+) (MNXM1; mnx:PROTON), H, charge 1, SMILES [H+]
- UDP-alpha-D-xylose (MNXM1363954; chebi:57632), C14H20N2O16P2, charge -2, SMILES O=C1C=CN([C@@H]2O[C@H](COP(=O)([O-])OP(=O)([O-])O[C@H]3OC[C@@H](O)[C@H](O)[C@H]3O)[C@@H](O)[C@H]2O)C(=O)N1
- quercetin 3-O-beta-D-glucofuranoside (MNXM731495; chebi:28299), C21H20O12, charge 0, SMILES O=C1C(O[C@@H]2O[C@H]([C@H](O)CO)[C@H](O)[C@H]2O)=C(C2=CC(O)=C(O)C=C2)OC2=C1C(O)=CC(O)=C2

The same reaction in each source database:
- ModelSEED: UDP-xylose + Isotrifoliin = UDP + Quercetin 3-O-[beta-D-xylosyl-(1->2)-beta-D-glucoside]

Names: UDP-D-xylose:flavonol-3-O-glycoside 2''-O-beta-D-xylosyltransferase; R06814; flavonol-3-O-glycoside xylosyltransferase
EC numbers: 2.4.2.35 (flavonol-3-O-glycoside xylosyltransferase)
Source identifiers: ModelSEED rxn04629
MetaNetX MNXR152447
